CTNNAL1-CTNNB1 complex
Homo sapiens, CORUM

Synonyms: Catulin (alpha) - catenin (beta) complex
Functions: beta-catenin binding; signaling; cell-cell adhesion
Cell line: HEK293T cells; Caco2A cells; A427 cells
Purification: coimmunoprecipitation
Reference: PMID 14993280

Subunits (2):
- CTNNAL1 (catenin alpha like 1): Alpha-catulin
- CTNNB1 (catenin beta 1): Catenin beta-1
